Organism: Clarkia xantiana (Gunsight clarkia)

Member: Isopentenyl-diphosphate Delta-isomerase II, gene IPI2, UniProt Q39664, EC 5.3.3.2
  isopentenyl diphosphate = dimethylallyl diphosphate [RHEA:23284]
  Function: Catalyzes the 1,3-allylic rearrangement of the homoallylic substrate isopentenyl (IPP) to its highly electrophilic allylic isomer, dimethylallyl diphosphate (DMAPP).

Pathway: chlorophyll biosynthesis (porphyrin-containing compound metabolism) in Clarkia xantiana (Gunsight clarkia).
